EC 5.3.1.4: L-arabinose isomerase (BRENDA) (part 5 of 7)
Reaction: L-arabinose = L-ribulose

Protein in Bifidobacterium adolescentis: A0A809K3H9 [Zhang 2020]
Natural substrates and products in Bifidobacterium adolescentis: beta-L-arabinopyranose <=> L-ribulose [Zhang 2020]
Substrates and products in Bifidobacterium adolescentis: D-galactose <=> D-tagatose [Zhang 2020]; L-arabinose <=> L-ribulose [Zhang 2020]
Metals and ions in Bifidobacterium adolescentis: Ca2+ (slight activation at 1 mM) [Zhang 2020]; Fe2+ (slight activation at 1 mM) [Zhang 2020]; Mn2+ (activates, required, best at 5-7 mM, about 25% activation at 1 mM) [Zhang 2020]; Zn2+ (about 20% activation at 1 mM) [Zhang 2020]
Inhibitors (-) in Bifidobacterium adolescentis: Co2+ (below 20% inhibition at 1 mM) [Zhang 2020]; Cu2+ (below 20% inhibition at 1 mM) [Zhang 2020]; poor inhibition by EDTA at 1 mM [Zhang 2020]; Ni2+ (below 20% inhibition at 1 mM) [Zhang 2020]
KM in Bifidobacterium adolescentis: 22.4 mM for D-galactose (recombinant enzyme, pH 6.5, 55°C) [Zhang 2020]; 40.2 mM for L-arabinose (recombinant enzyme, pH 6.5, 55°C) [Zhang 2020]
Specific activity in Bifidobacterium adolescentis: 24.47 µmol/min/mg (purified enzyme, substrate D-galactose, pH 6.5, 55°C) [Zhang 2020]
Function in Bifidobacterium adolescentis: molecular docking of BAAI for the active sites that interact with D-galactose, D-xylose, L-arabinose, and D-glucose, structural homology and protein-substrate docking, overview [Zhang 2020]
pH optimum in Bifidobacterium adolescentis: 6.5 (recombinant enzyme) [Zhang 2020]
Temperature optimum in Bifidobacterium adolescentis: 55 °C (recombinant enzyme) [Zhang 2020]
pH stability in Bifidobacterium adolescentis: 5 (purified recombinant enzyme, 25 h, 50% activity remaining) [Zhang 2020]; 6 (purified recombinant enzyme, 25 h, 55% activity remaining) [Zhang 2020]; 6.5 (purified recombinant enzyme, 25 h, 80% activity remaining) [Zhang 2020]; 7 (purified recombinant enzyme, 25 h, 85% activity remaining) [Zhang 2020]; 7.5 (purified recombinant enzyme, 25 h, 87% activity remaining) [Zhang 2020]; 8 (purified recombinant enzyme, 25 h, 90% activity remaining) [Zhang 2020]
Thermal stability in Bifidobacterium adolescentis: 50-60 °C (purified recombinant enzyme, 120 min, 80% activity remaining) [Zhang 2020]; 65 °C (purified recombinant enzyme, 120 min, 75% activity remaining) [Zhang 2020]; 70 °C (purified recombinant enzyme, 120 min, 50% activity remaining) [Zhang 2020]; 80 °C (purified recombinant enzyme, 120 min, 40% activity remaining) [Zhang 2020]
Cloning in Bifidobacterium adolescentis: gene araA, sequence comparisons and phylogenetic analysis and tree, recombinant expression of His-tagged enzyme in Escherichia coli [Zhang 2020]
Purification in Bifidobacterium adolescentis: recombinant His-tagged enzyme from Escherichia coli by nickel affinity chromatography [Zhang 2020]
Names used in Bifidobacterium adolescentis: AraA [Zhang 2020]; BAAI [Zhang 2020]; D-galactose-specific L-AI [Zhang 2020]; D-galactose-specific L-arabinose isomerase [Zhang 2020]; L-AI [Zhang 2020]
kcat/KM Value [1/(mM*s)] in Bifidobacterium adolescentis: 0.143 (recombinant enzyme, pH 6.5, 55°C) [Zhang 2020]; 0.155 (recombinant enzyme, pH 6.5, 55°C) [Zhang 2020]

Protein in Latilactobacillus sakei: studied in [Rhimi 2010, Jebors 2011, Rhimi 2015]
Natural substrates and products in Latilactobacillus sakei: L-arabinose -> L-ribulose [Jebors 2011]
Substrates and products in Latilactobacillus sakei: D-galactose -> D-tagatose (36% conversion after 7 h at 40°C) [Rhimi 2010]; L-arabinose -> L-ribulose [Rhimi 2010]
Metals and ions in Latilactobacillus sakei: Mg2+ (the enzyme has low metal requirement of only 0.8 mM Mg2+ for its maximal activity and thermostability. At 35°C, the addition of 1 mM Mg2+ to the EDTA-treated enzyme increases the specific activity from 65 to 201 units/mg) [Rhimi 2010]; Mn2+ (the enzyme has low metal requirement of only 0.8 mM Mn2+ for its maximal activity and thermostability (above 35°C). At 35°C, the addition of 1 mM Mn2+ to the EDTA-treated enzyme increases the specific activity from 65 to 204 units/mg) [Rhimi 2010]; the enzyme is not affected by Zn2+, Ca2+, Co2+, Fe2+, and Ba2+ [Rhimi 2010]; Mg2+ (the enzyme activity is increased nearly 1.8fold after addition of 0.8 mM Mg2+) [Jebors 2011]; Mn2+ (the enzyme activity is increased nearly 1.8fold after addition of 0.8 mM Mn2+) [Jebors 2011]
Inhibitors (-) in Latilactobacillus sakei: Cu2+ (about 30% residual activity at 1 mM) [Rhimi 2010]; EDTA (54% inhibition at 1 mM EDTA assayed at 35°C) [Rhimi 2010]
KM in Latilactobacillus sakei: 31.6 mM for L-arabinose (with 0.8 mM MgCl2 and 0.8 mM MnCl2, in 100 mM sodium acetate buffer (pH 5.0), at 35°C) [Rhimi 2010]; 59 mM for D-galactose (with 0.8 mM MgCl2 and 0.8 mM MnCl2, in 100 mM sodium acetate buffer (pH 5.0), at 35°C) [Rhimi 2010]
kcat/KM in Latilactobacillus sakei: 0.17 mM-1 s-1 for D-galactose (with 0.8 mM MgCl2 and 0.8 mM MnCl2, in 100 mM sodium acetate buffer (pH 5.0), at 35°C) [Rhimi 2010]; 1.08 mM-1 s-1 for L-arabinose (with 0.8 mM MgCl2 and 0.8 mM MnCl2, in 100 mM sodium acetate buffer (pH 5.0), at 35°C) [Rhimi 2010]
Subunits in Latilactobacillus sakei: homotetramer (4 * 54000, SDS-PAGE) [Rhimi 2010]; homotetramer (4 * 53680, calculated from amino acid sequence) [Rhimi 2010]
Molecular weight in Latilactobacillus sakei: 53680 Da (4 * 53680, calculated from amino acid sequence) [Rhimi 2010]; 54000 Da (4 * 54000, SDS-PAGE) [Rhimi 2010]; 220000 Da (gel filtration) [Rhimi 2010]
pH optimum in Latilactobacillus sakei: 5-7 [Rhimi 2010, Jebors 2011]
pH range in Latilactobacillus sakei: 3-8 (the enzyme preserves 85%, 89% and 95% at pH 3.5, 4 and 4.5, respectively, and more than 80% of its activity in the pH range from pH 3.0 to 8.0) [Rhimi 2010]
Temperature optimum in Latilactobacillus sakei: 30-40 °C [Rhimi 2010, Jebors 2011]
Temperature range in Latilactobacillus sakei: 4-45 °C (the enzyme is maximally active between 30 and 40°C is also active at low temperatures including 4, 10, 15, 20 and 25°C where the protein has nearly 70%, 72%, 75%, 85% and 90% of its maximal activity, respectively. At 45°C the enzyme retains 80% of its relative activity, but at higher temperatures the relative activity decreased rapidly) [Rhimi 2010]
pH stability in Latilactobacillus sakei: 3-6 (at pH 4.5-6.0, the protein is highly stable. The enzyme displays significant half-lives of 33 and 36 h at pH 3.0 and 3.5, respectively) [Rhimi 2010]
Thermal stability in Latilactobacillus sakei: 35-50 °C (when treated with EDTA, the enzym is fully stable at temperatures up to 35°C for 24 h, but after 2 h at 40 and 45°C the enzyme retains only 95% and 55% of its activity, respectively, and at 50°C the half-life is evaluated to 80 min. At higher temperatures the enzyme is rapidly inactivated) [Rhimi 2010]; 35-50 °C (the enzyme is fully stable at temperatures until 35°C after 24 h. After 2 h at 40 and 45°C the enzyme maintains 95% and 60% of its initial activity, respectively, and at 50°C the half-life is 80 min. At higher temperatures the enzyme is rapidly inactivated) [Jebors 2011]
Stability in Latilactobacillus sakei: in the presence of 1 mM of the supramolecule NoriaPG, the enzyme preserves more than 90% of its standard activity at 40, 45 and 50°C after incubation for 2 h. Addition of 1 mM of the supramolecules Noria or NoriaPG in the presence of 0.8 mM Mg2+ and 0.8 mM Mn2+ leads to increased stabilization of the enzyme [Jebors 2011]
Cloning in Latilactobacillus sakei: expressed in Escherichia coli BL21/pMR36 (called MRS36) cells [Rhimi 2010]; expressed in Escherichia coli [Jebors 2011]
Purification in Latilactobacillus sakei: ammonium sulfate precipitation, Mono Q column chromatography, and Sephacryl S-200 gel filtration [Rhimi 2010]
Application in Latilactobacillus sakei: synthesis (the enzyme is used for the commercial production of D-tagatose) [Rhimi 2010]; nutrition (when mice are fed with a lactobacillus lactis strain secreting the enzyme and galactose, tagatose is produced in vivo and reduces the glycemia index) [Rhimi 2015]; synthesis (expression of L-arabinose isomerase in fusion with the signal peptide of usp45 leads to secretion of the enzyme in induced cultures. Secretion is imrpoved by use of Lactobacillus lactis strains deficient for major proteases, ClpP and HtrA, or by use of an enhancer of protein secretion in Lactobacillus lactis fused to the recombinant isomerase gene fused to the signal peptide) [Rhimi 2015]
Names used in Latilactobacillus sakei: L-AI [Rhimi 2010, Jebors 2011]; D-galactose isomerase [Jebors 2011]

Protein in Anoxybacillus flavithermus: araA (F6KRI7) [Li 2011]
Substrates and products in Anoxybacillus flavithermus: D-galactose -> D-tagatose (the enzyme has high preference for D-galactose (100% activity)) [Li 2011]; D-Xylose -> ? (32.3% activity compared to D-galactose) [Li 2011]; L-arabinose -> L-ribulose (40% activity compared to D-galactose) [Li 2011]; D-glucose and D-allose do not serve as substrate [Li 2011]
Metals and ions in Anoxybacillus flavithermus: Ni2+ (about 135% activity at 1 mM) [Li 2011]
Activators (+) in Anoxybacillus flavithermus: Borate (the catalytic efficiency (kcat/Km) for D-galactose with borate is twice as much as that without borate) [Li 2011]
Inhibitors (-) in Anoxybacillus flavithermus: Co2+ (about 85% residual activity at 1 mM) [Li 2011]; Cu2+ (about 25% residual activity at 1 mM) [Li 2011]; Fe3+ (about 35% residual activity at 1 mM) [Li 2011]; Li+ (about 90% residual activity at 1 mM) [Li 2011]; Mg2+ (about 90% residual activity at 1 mM) [Li 2011]; Mn2+ (about 70% residual activity at 1 mM) [Li 2011]; Na+ (about 90% residual activity at 1 mM) [Li 2011]; Zn2+ (about 65% residual activity at 1 mM) [Li 2011]
KM in Anoxybacillus flavithermus: 25.19 mM for D-galactose (without borate, in 50 mM glycine-NaOH buffer (pH 9.5), at 95°C) [Li 2011]; 26.81 mM for D-galactose (with 10 mM borate, in 50 mM glycine-NaOH buffer (pH 9.5), at 95°C) [Li 2011]; 78.5 mM for L-arabinose (in 50 mM glycine-NaOH buffer (pH 9.5), at 95°C) [Li 2011]
kcat in Anoxybacillus flavithermus: 0.9 s-1 for L-arabinose (in 50 mM glycine-NaOH buffer (pH 9.5), at 95°C) [Li 2011]; 2.2 s-1 for D-galactose (without borate, in 50 mM glycine-NaOH buffer (pH 9.5), at 95°C) [Li 2011]; 78.5 s-1 for D-galactose (with 10 mM borate, in 50 mM glycine-NaOH buffer (pH 9.5), at 95°C) [Li 2011]
kcat/KM in Anoxybacillus flavithermus: 0.01 mM-1 s-1 for L-arabinose (in 50 mM glycine-NaOH buffer (pH 9.5), at 95°C) [Li 2011]; 0.09 mM-1 s-1 for D-galactose (without borate, in 50 mM glycine-NaOH buffer (pH 9.5), at 95°C) [Li 2011]; 0.16 mM-1 s-1 for D-galactose (with 10 mM borate, in 50 mM glycine-NaOH buffer (pH 9.5), at 95°C) [Li 2011]
Subunits in Anoxybacillus flavithermus: x * 55876, calculated from amino acid sequence [Li 2011]
Molecular weight in Anoxybacillus flavithermus: 55876 Da (x * 55876, calculated from amino acid sequence) [Li 2011]
pH optimum in Anoxybacillus flavithermus: 9.5-10.5 [Li 2011]
pH range in Anoxybacillus flavithermus: 7-9.5 (the enzyme is not active below pH 7.0, the relative activity is less than 50% below pH 9.5) [Li 2011]
Temperature optimum in Anoxybacillus flavithermus: 95 °C [Li 2011]
Temperature range in Anoxybacillus flavithermus: 75-85 °C (the enzyme is not active below 75°C, the relative activity is less than 50% below 85°C) [Li 2011]
pI in Anoxybacillus flavithermus: 5.1 (calculated from amino acid sequence) [Li 2011]
Storage in Anoxybacillus flavithermus: 4°C, glycine-NaOH buffer (pH 9.5), 60 days, no loss of activity [Li 2011]
Cloning in Anoxybacillus flavithermus: expressed in Escherichia coli BL21(DE3) cells [Li 2011]
Purification in Anoxybacillus flavithermus: Ni-NTA column chromatography [Li 2011]
Names used in Anoxybacillus flavithermus: L-AI [Li 2011]

Protein in Lactobacillus gayonii: studied in [Nakamatu 1969, Yamanaka 1975, Kim 2004]
Reaction and mechanism in Lactobacillus gayonii: beta-L-arabinopyranose = L-ribulose (compulsory ordered mechanism that involves the formation of a ternary complex of enzyme-Mn-substrate) [Yamanaka 1975]
Natural substrates and products in Lactobacillus gayonii: D-galactose -> D-tagatose [Kim 2004]
Substrates and products in Lactobacillus gayonii: D-Galactose -> ? (weak activity) [Nakamatu 1969]; L-arabinose -> L-ribulose (r) [Nakamatu 1969]; L-arabinose -> L-ribulose [Yamanaka 1975]
Metals and ions in Lactobacillus gayonii: Co2+ (slight activation) [Nakamatu 1969]; Mn2+ (required, Km: 0.00525 mM) [Nakamatu 1969]; Co2+ (activates to about half the extent of Mn2+) [Yamanaka 1975]; K+ (slight activation) [Yamanaka 1975]; Mn2+ (required) [Yamanaka 1975]; Sr2+ (slight activation) [Yamanaka 1975]; Ca2+ (serves as catalyst) [Kim 2004]; Mn2+ (activates the enzyme) [Kim 2004]
Inhibitors (-) in Lactobacillus gayonii: L-arabitol [Nakamatu 1969, Yamanaka 1975]; ribitol [Nakamatu 1969, Yamanaka 1975]; xylitol [Nakamatu 1969]; Cu2+ [Yamanaka 1975]; Fe2+ [Yamanaka 1975]; Hg2+ [Yamanaka 1975]; Zn2+ [Yamanaka 1975]
KM in Lactobacillus gayonii: 5 mM for L-ribulose [Nakamatu 1969]; 55 mM for L-arabinose [Nakamatu 1969, Yamanaka 1975]
Specific activity in Lactobacillus gayonii: 5.31 µmol/min/mg [Yamanaka 1975]
Molecular weight in Lactobacillus gayonii: 271000 Da (sucrose density gradient centrifugation) [Nakamatu 1969, Yamanaka 1975]
pH optimum in Lactobacillus gayonii: 6-7 [Nakamatu 1969, Yamanaka 1975]; 7.5-8.5 [Kim 2004]
pH stability in Lactobacillus gayonii: 5.5-9 (50°C, 10 min, stable) [Nakamatu 1969, Yamanaka 1975]
Thermal stability in Lactobacillus gayonii: 50 °C (pH 5.5-9.0, 10 min, stable) [Nakamatu 1969, Yamanaka 1975]
Application in Lactobacillus gayonii: additionally, tagatose can potentially be used as a prescription drug additive to mask unpleasant tastes, and as a sweetener in toothpaste, mouthwash, and cosmetics such as flavoured lipstick [Kim 2004]; nutrition (there has been industrial interest in the end product D-tagatose as a low-calorie sugar-substituting sweetener) [Kim 2004]
Names used in Lactobacillus gayonii: AI [Kim 2004]; L-arabinose isomerase [Kim 2004]

Protein in Bifidobacterium longum: araA (Q8G7J3) [Kim 2004]; AraA (I3ZR32) [Salonen 2012]
Natural substrates and products in Bifidobacterium longum: D-galactose -> D-tagatose [Kim 2004]; L-arabinose -> L-ribulose (product: 11% yield after 2 h of incubation at 35°C) [Salonen 2012]
Substrates and products in Bifidobacterium longum: D-galactose -> D-tagatose (product: 36% yield after 6 days of incubation at 35°C) [Salonen 2012]
Metals and ions in Bifidobacterium longum: Ca2+ (serves as catalyst) [Kim 2004]; Ca2+ (the addition of Ca2+ has slightly positive but no significant effect on the enzyme activity) [Salonen 2012]; Mg2+ (the addition of Mg2+ has slightly positive but no significant effect on the enzyme activity) [Salonen 2012]; the enzyme has very low requirement for metal ions for catalytic activity, but it is stabilized by divalent metal ions (Mg2+, Mn2+) [Salonen 2012]
Inhibitors (-) in Bifidobacterium longum: Co2+ (moderate inhibitory effect at 1 mM) [Salonen 2012]; EDTA (30% inhibition at 1 mM) [Salonen 2012]; Fe2+ (strong inhibitory effect, over 70% of the activity is lost already at 0.5 mM Fe2+) [Salonen 2012]; Fe3+ (strong inhibitory effect, over 70% of the activity is lost already at 0.5 mM Fe3+) [Salonen 2012]; Mn2+ (moderate inhibitory effect at 1 mM) [Salonen 2012]
KM in Bifidobacterium longum: 120 mM for L-arabinose (at pH 6.5 and 45°C) [Salonen 2012]; 590 mM for D-galactose (at pH 6.5 and 45°C) [Salonen 2012]
kcat/KM in Bifidobacterium longum: 0.012 mM-1 s-1 for D-galactose (at pH 6.5 and 45°C) [Salonen 2012]; 0.8 mM-1 s-1 for L-arabinose (at pH 6.5 and 45°C) [Salonen 2012]
Subunits in Bifidobacterium longum: x * 55000, SDS-PAGE [Salonen 2012]
Molecular weight in Bifidobacterium longum: 55000 Da (x * 55000, SDS-PAGE) [Salonen 2012]
pH optimum in Bifidobacterium longum: 7.5-8.5 [Kim 2004]; 6-6.5 [Salonen 2012]
Temperature optimum in Bifidobacterium longum: 55 °C [Salonen 2012]
pH stability in Bifidobacterium longum: 4-8 (the enzyme retains over 70% of ist relative activity for 5 days between pH 6.0 and 7.0. At pH 5.0 and 8.0, the relative activity decreases relatively rapidly to less than 40% of the initial activity (half-lives 6 and 28 h at pH 5.0 and 8.0, respectively), after which the decrease rate levels off. At pH 4.0, all activity is rapidly lost (half-life less than 1 h)) [Salonen 2012]
Thermal stability in Bifidobacterium longum: 25-55 °C (the enzyme maintains its full activity for 2 days at 25 and 35°C, and over 50% of its full activity for 2 days at 45°C (half-life 52 h). At 55°C, the activity decreases rapidly (half-life 3 h)) [Salonen 2012]
Cloning in Bifidobacterium longum: expressed in Lactococcus lactis [Salonen 2012]
Purification in Bifidobacterium longum: DEAE Sepharose column chromatography and hydrophobic interaction chromatography [Salonen 2012]
Application in Bifidobacterium longum: additionally, tagatose can potentially be used as a prescription drug additive to mask unpleasant tastes, and as a sweetener in toothpaste, mouthwash, and cosmetics such as flavoured lipstick [Kim 2004]; nutrition (there has been industrial interest in the end product D-tagatose as a low-calorie sugar-substituting sweetener) [Kim 2004]
Names used in Bifidobacterium longum: AI [Kim 2004]; L-arabinose isomerase [Kim 2004]; L-AI [Salonen 2012]

Protein in Geobacillus kaustophilus: studied in [Cao 2014]; araA (Q5KYP7) [Choi 2016]
Natural substrates and products in Geobacillus kaustophilus: L-arabinose -> L-ribulose [Cao 2014]
Substrates and products in Geobacillus kaustophilus: D-galactose -> D-tagatose [Choi 2016]; L-arabinose -> L-ribulose [Choi 2016]
Metals and ions in Geobacillus kaustophilus: Mn2+ (required for activity) [Cao 2014]; Ca2+ (106% of the activity with Mn2+) [Choi 2016]; Mg2+ (117% of the activity with Mn2+) [Choi 2016]; Mn2+ (presence of Mn2+ stabilizes protein 1.9- and 9fold at 60°C and 70°C, respectively) [Choi 2016]
Inhibitors (-) in Geobacillus kaustophilus: Co2+ (58% of the activity with Mn2+) [Choi 2016]; EDTA (1 mM, 25% of the activity in presence of 1 mM Mn2+) [Choi 2016]
KM in Geobacillus kaustophilus: 11.3 mM for L-arabinose (pH 7.5, 22°C) [Choi 2016]; 86.1 mM for D-galactose (pH 7.5, 22°C) [Choi 2016]
Specific activity in Geobacillus kaustophilus: 0.84 µmol/min/mg (in the absence of Mn2+, at pH 7.5 and 60°C) [Cao 2014]; 4.03 µmol/min/mg (in the presence of Mn2+, at pH 7.5 and 60°C) [Cao 2014]; 4.57 µmol/min/mg (purified enzyme, at pH 7.5 and 60°C) [Cao 2014]
Subunits in Geobacillus kaustophilus: homohexamer (6 * 56200, calculated from amino acid sequence) [Cao 2014]; homohexamer (6 * 58000, His-tagged enzyme, SDS-PAGE) [Cao 2014]; hexamer (6 * 56000, SDS-PAGE) [Choi 2016]
Molecular weight in Geobacillus kaustophilus: 56200 Da (6 * 56200, calculated from amino acid sequence) [Cao 2014]; 58000 Da (6 * 58000, His-tagged enzyme, SDS-PAGE) [Cao 2014]; 321000 Da (gel filtration) [Cao 2014]; 336000 Da (gel filtration) [Choi 2016]
Temperature optimum in Geobacillus kaustophilus: 60 °C (presence of Mn2+) [Choi 2016]
pI in Geobacillus kaustophilus: 5.4 (calculated from amino acid sequence) [Cao 2014]
Thermal stability in Geobacillus kaustophilus: 60 °C (presence of Mn2+, stable for at least 2 h) [Choi 2016]; 70 °C (presence of Mn2+, half-life 29.2 min) [Choi 2016]
Crystal structure in Geobacillus kaustophilus: hanging drop vapor diffusion method, using 0.1 M imidazole hydrochloric acid pH 8.0, 1 M sodium citrate tribasic [Cao 2014]; structures of apo and holo forms. The substrate-binding site of GKAI is formed through displacement of residues at the intersubunit interface when it is bound to Mn2+ [Choi 2016]
Cloning in Geobacillus kaustophilus: expressed in Escherichia coli BL21(DE3) cells [Cao 2014]
Purification in Geobacillus kaustophilus: Ni-NTA agarose column chromatography and Superdex 200 gel filtration [Cao 2014]

Protein in Pediococcus pentosaceus: G1JRK8 [Men 2014]
Substrates and products in Pediococcus pentosaceus: D-Allose -> ? (about 10% activity compared to D-galactose) [Men 2014]; D-galactose -> D-tagatose (100% activity; product: conversion of 52% after 24 h at 50°C) [Men 2014]; D-glucose -> ? (less than 40% activity compared to D-galactose) [Men 2014]; D-Xylose -> ? (about 70% activity compared to D-galactose) [Men 2014]; no activity with L-arabinose [Men 2014]
Metals and ions in Pediococcus pentosaceus: Co2+ (this enzyme exhibits a weak requirement for metal ions for its maximal activity evaluated at 0.6 mM Mn2+ and 0.8 mM Co2+ (115.38% activity in the presence of Mn2+ and Co2+)) [Men 2014]; Mn2+ (this enzyme exhibits a weak requirement for metall ions for its maximal activity evaluated at 0.6 mM Mn2+ and 0.8 mM Co2+ (115.38% activity in the presence of Mn2+ and Co2+)) [Men 2014]
Inhibitors (-) in Pediococcus pentosaceus: Ba2+ (33.08% residual activity at 1 mM) [Men 2014]; Ca2+ (33.61% residual activity at 1 mM) [Men 2014]; Cu2+ (3.31% residual activity at 1 mM) [Men 2014]; EDTA (complete inhibition at 1 mM) [Men 2014]; Fe3+ (27.52% residual activity at 1 mM) [Men 2014]; Mg2+ (45.12% residual activity at 1 mM) [Men 2014]; Mn2+ (31.14% residual activity at 1 mM; 60.81% residual activity at 1 mM) [Men 2014]; Ni2+ (39.71% residual activity at 1 mM) [Men 2014]; Zn2+ (12.89% residual activity at 1 mM) [Men 2014]
KM in Pediococcus pentosaceus: 66 mM for D-galactose (at 50°C and pH 6.0) [Men 2014]
kcat/KM in Pediococcus pentosaceus: 0.048 mM-1 s-1 for D-galactose (at 50°C and pH 6.0) [Men 2014]
pH optimum in Pediococcus pentosaceus: 6 [Men 2014]
Temperature optimum in Pediococcus pentosaceus: 50 °C [Men 2014]
Temperature range in Pediococcus pentosaceus: 30-45 °C (at 30°C, 40°C and 45°C, the enzyme retains 40%, 80%, 95% of its relative activity, but at higher temperatures (above 60°C) the relative activity decreases rapidly) [Men 2014]
Thermal stability in Pediococcus pentosaceus: 50-60 °C (at 55 and 60°C the enzyme stability decreases with half-lives of 2 h and 0.8 h, respectively. The enzyme is perfectly stable showing above 80% of its maximal activity after a 3 h incubation at 50°C in the presence of 0.6 mM Mn2+ or 0.6 mM Mn2+ plus 0.8 mM Co2+) [Men 2014]
Cloning in Pediococcus pentosaceus: expressed in Escherichia coli BL21(DE3) cells [Men 2014]
Purification in Pediococcus pentosaceus: Ni-NTA affinity column chromatography [Men 2014]
Names used in Pediococcus pentosaceus: AraA [Men 2014]; L-AI [Men 2014]

Protein in Arthrobacter sp.: H6UGW9 [Wanarska 2012]
Natural substrates and products in Arthrobacter sp.: L-arabinose -> L-ribulose [Wanarska 2012]
Substrates and products in Arthrobacter sp.: D-galactose -> D-tagatose (product: 30% yield after 36 h at 50°C) [Wanarska 2012]
Metals and ions in Arthrobacter sp.: the enzyme is not dependent on divalent metal ions, since it is only marginally activated by Mg2+, Mn2+ or Ca2+ [Wanarska 2012]
Inhibitors (-) in Arthrobacter sp.: Co2+ (82% residual activity at 10 mM) [Wanarska 2012]; no activity loss is observed after treatment with EDTA for 12 h [Wanarska 2012]; Ni2+ (70% residual activity at 10 mM) [Wanarska 2012]
KM in Arthrobacter sp.: 119 mM for D-galactose (at pH 7.0 and 50°C) [Wanarska 2012]
kcat/KM in Arthrobacter sp.: 0.0023 mM-1 s-1 for D-galactose (at pH 7.0 and 50°C) [Wanarska 2012]
Specific activity in Arthrobacter sp.: 0.026 µmol/min/mg (cell extract, at pH 7.5 and 52°C) [Wanarska 2012]; 0.232 µmol/min/mg (after 8.9fold purification, at pH 7.5 and 52°C) [Wanarska 2012]
Subunits in Arthrobacter sp.: homohexamer (6 * 55000, SDS-PAGE) [Wanarska 2012]; homohexamer (6 * 55183, calculated from amino acid sequence) [Wanarska 2012]
Molecular weight in Arthrobacter sp.: 55000 Da (6 * 55000, SDS-PAGE) [Wanarska 2012]; 55183 Da (6 * 55183, calculated from amino acid sequence) [Wanarska 2012]; 335000 Da (gel filtration) [Wanarska 2012]
pH optimum in Arthrobacter sp.: 8 [Wanarska 2012]
pH range in Arthrobacter sp.: 5-9 (the enzyme maintains over 90% of maximum activity in a pH range of 5.0 to 9.0) [Wanarska 2012]
Temperature optimum in Arthrobacter sp.: 52 °C [Wanarska 2012]
Temperature range in Arthrobacter sp.: 30 °C (the enzyme exhibits over 60% of maximum activity at 30°C) [Wanarska 2012]
pI in Arthrobacter sp.: 5.1 (calculated from amino acid sequence) [Wanarska 2012]
pH stability in Arthrobacter sp.: 7 (over 90% of the initial activity is retained after 72 h incubation at pH 7.0) [Wanarska 2012]
Thermal stability in Arthrobacter sp.: 50-70 °C (over 90% of the initial activity is retained after 72 h incubation at 50°C. At 60 and 65°C, over 50% of initial activity is lost in incubations of 60 and 30 min, respectively. The enzyme is completely inactivated by 15 min at 70°C) [Wanarska 2012]
Cloning in Arthrobacter sp.: expressed in Pichia pastoris and in Escherichia coli strain BL21(DE3)pLysS [Wanarska 2012]
Purification in Arthrobacter sp.: Fractogel EMD DEAE chromatography and Fractogel EMD TMAE chromatography [Wanarska 2012]

Protein in Parageobacillus thermoglucosidasius: Q6VAK6 [Seo 2013]
Natural substrates and products in Parageobacillus thermoglucosidasius: L-arabinose -> L-ribulose [Seo 2013]
Substrates and products in Parageobacillus thermoglucosidasius: D-galactose -> D-tagatose (product: 45.6% conversion at 40°C) [Seo 2013]
Metals and ions in Parageobacillus thermoglucosidasius: Mn2+ (activates 2.5fold at 1 mM) [Seo 2013]; not influenced by Mg2+ and Ca2+ [Seo 2013]
Inhibitors (-) in Parageobacillus thermoglucosidasius: Co2+ (strong inhibition at 1 mM) [Seo 2013]; Cu2+ (complete at 1 mM) [Seo 2013]; Fe2+ (strong inhibition at 1 mM) [Seo 2013]; Zn2+ (strong inhibition at 1 mM) [Seo 2013]
KM in Parageobacillus thermoglucosidasius: 175 mM for D-galactose (at pH 7.0 and 40°C) [Seo 2013]
kcat/KM in Parageobacillus thermoglucosidasius: 0.047 mM-1 s-1 for D-galactose (at pH 7.0 and 40°C) [Seo 2013]
Subunits in Parageobacillus thermoglucosidasius: x * 56000, calculated from amino acid sequence [Seo 2013]; x * 72000, N-terminal fusion-tagged enzyme, SDS-PAGE [Seo 2013]
Molecular weight in Parageobacillus thermoglucosidasius: 56000 Da (x * 56000, calculated from amino acid sequence) [Seo 2013]; 72000 Da (x * 72000, N-terminal fusion-tagged enzyme, SDS-PAGE) [Seo 2013]
pH optimum in Parageobacillus thermoglucosidasius: 7 [Seo 2013]
pH range in Parageobacillus thermoglucosidasius: 6-9 (30% activity at pH 6.0 and 9.0, 100% activity at pH 7.0, 90% activity at pH 8.0) [Seo 2013]
Temperature optimum in Parageobacillus thermoglucosidasius: 40 °C [Seo 2013]
Temperature range in Parageobacillus thermoglucosidasius: 35-45 °C (more than 80% activity between 35 and 45°C) [Seo 2013]
Thermal stability in Parageobacillus thermoglucosidasius: 30-60 °C (the enzyme retains more than 80% activity after 2 h when incubated at 30, 40, 50, or 60°C) [Seo 2013]
Cloning in Parageobacillus thermoglucosidasius: expressed in Escherichia coli BL21(DE3) cells [Seo 2013]
Purification in Parageobacillus thermoglucosidasius: Ni-NTA column chromatography [Seo 2013]

Protein in Acidothermus cellulolyticus: araA (A0LT86) (ATCC 43068, gene araA) [Cheng 2010a]
Natural substrates and products in Acidothermus cellulolyticus: L-arabinose -> L-ribulose [Cheng 2010a]
Substrates and products in Acidothermus cellulolyticus: D-galactose -> D-tagatose (conversion yield over 50% after 12 h under optimal conditions) [Cheng 2010a]
Metals and ions in Acidothermus cellulolyticus: Co2+ (activates and increase thermostability of the enzyme) [Cheng 2010a]; Mn2+ (activates and increase thermostability of the enzyme) [Cheng 2010a]; metal ions are essential for catalytic activity, but metal ions, such as Mg2+, Ni2+, and Ba2+, are poor activators, while Fe2+, Ca2+, and Zn2+ have no effect on the activity [Cheng 2010a]
Inhibitors (-) in Acidothermus cellulolyticus: Cu2+ (30% inhibition at 1 mM) [Cheng 2010a]
Subunits in Acidothermus cellulolyticus: x * 54768, sequence calculation, x * 55000, recombinant enzyme, SDS-PAGE [Cheng 2010a]
Molecular weight in Acidothermus cellulolyticus: 54768 Da (x * 54768, sequence calculation, x * 55000, recombinant enzyme, SDS-PAGE) [Cheng 2010a]; 55000 Da (x * 54768, sequence calculation, x * 55000, recombinant enzyme, SDS-PAGE) [Cheng 2010a]
pH optimum in Acidothermus cellulolyticus: 7.5 [Cheng 2010a]
pH range in Acidothermus cellulolyticus: 6-7.5 (over 90% of maximal activity at pH 6.0, maximal activity at pH 7.5) [Cheng 2010a]
Temperature optimum in Acidothermus cellulolyticus: 75 °C [Cheng 2010a]
pI in Acidothermus cellulolyticus: 5.63 (sequence calculation) [Cheng 2010a]
pH stability in Acidothermus cellulolyticus: 6 (25°C, purified recombinant enzyme, 80% activity remaining after 12 h, 70% after 24 h) [Cheng 2010a]
Thermal stability in Acidothermus cellulolyticus: 65 °C (purified recombinant enzyme, completely stable for 2 h) [Cheng 2010a]
Cloning in Acidothermus cellulolyticus: gene araA, DNA and amino acid sequence determination and analysis, expression in Escherichia coli strain BL21(DE3) [Cheng 2010a]
Purification in Acidothermus cellulolyticus: recombinant enzyme from Escherichia coli strain BL21(DE3) by heat treatment, ion exchange chromatography, and gel filtration [Cheng 2010a]

References:
[Nakamatu 1969] Nakamatu, T.; Yamanaka, K. Crystallization and properties of L-arabinose isomerase from Lactobacillus gayonii (1969), Biochim. Biophys. Acta, 178, 156-165.
[Yamanaka 1975] Yamanaka, K. L-Arabinose isomerase from Lactobacillus gayonii (1975), Methods Enzymol., 41B, 458-461.
[Kim 2004] Kim, P. Current studies on biological tagatose production using L-arabinose isomerase: a review and future perspective (2004), Appl. Microbiol. Biotechnol., 65, 243-249.
[Cheng 2010a] Cheng, L.; Mu, W.; Zhang, T.; Jiang, B. An L-arabinose isomerase from Acidothermus cellulolytics ATCC 43068: cloning, expression, purification, and characterization (2010), Appl. Microbiol. Biotechnol., 86, 1089-1097.
[Rhimi 2010] Rhimi, M.; Ilhammami, R.; Bajic, G.; Boudebbouze, S.; Maguin, E.; Haser, R.; Aghajari, N. The acid tolerant L-arabinose isomerase from the food grade Lactobacillus sakei 23K is an attractive D-tagatose producer (2010), Biores. Technol., 101, 9171-9177.
[Li 2011] Li, Y.; Zhu, Y.; Liu, A.; Sun, Y. Identification and characterization of a novel L-arabinose isomerase from Anoxybacillus flavithermus useful in D-tagatose production (2011), Extremophiles, 15, 441-450.
[Cao 2014] Cao, T.P.; Choi, J.M.; Lee, S.J.; Lee, Y.J.; Lee, S.K.; Jun, Y.; Lee, D.W.; Lee, S.H. Crystallization and preliminary X-ray crystallographic analysis of L-arabinose isomerase from thermophilic Geobacillus kaustophilus (2014), Acta Crystallogr. Sect. F, 70, 108-112.
[Salonen 2012] Salonen, N.; Nyyssoelae, A.; Salonen, K.; Turunen, O. Bifidobacterium longum L-arabinose isomerase - overexpression in Lactococcus lactis, purification, and characterization (2012), Appl. Biochem. Biotechnol., 168, 392-405.
[Seo 2013] Seo, M.J. Characterization of an L-arabinose isomerase from Bacillus thermoglucosidasius for D-tagatose production (2013), Biosci. Biotechnol. Biochem., 77, 385-388.
[Jebors 2011] Jebors, S.; Tauran, Y.; Aghajari, N.; Boudebbouze, S.; Maguin, E.; Haser, R.; Coleman, A.W.; Rhimi, M. Supramolecular stabilization of acid tolerant L-arabinose isomerase from Lactobacillus sakei (2011), Chem. Commun. (Camb. ), 47, 12307-12309.
[Wanarska 2012] Wanarska, M.; Kur, J. A method for the production of D-tagatose using a recombinant Pichia pastoris strain secreting beta-D-galactosidase from Arthrobacter chlorophenolicus and a recombinant L-arabinose isomerase from Arthrobacter sp. 22c (2012), Microb. Cell Fact., 11, 113.
[Men 2014] Men, Y.; Zhu, Y.; Zhang, L.; Kang, Z.; Izumori, K.; Sun, Y.; Ma, Y. Enzymatic conversion of D-galactose to D-tagatose: cloning, overexpression and characterization of L-arabinose isomerase from Pediococcus pentosaceus PC-5 (2014), Microbiol. Res., 169, 171-178.
[Choi 2016] Choi, J.M.; Lee, Y.J.; Cao, T.P.; Shin, S.M.; Park, M.K.; Lee, H.S.; di Luccio, E.; Kim, S.B.; Lee, S.J.; Lee, S.J.; Lee, S.H.; Lee, D.W. Structure of the thermophilic L-arabinose isomerase from Geobacillus kaustophilus reveals metal-mediated intersubunit interactions for activity and thermostability (2016), Arch. Biochem. Biophys., 596, 51-62 .
[Rhimi 2015] Rhimi, M.; Bermudez-Humaran, L.; Huang, Y.; Boudebbouze, S.; Gaci, N.; Garnier, A.; Gratadoux, J.; Mkaouar, H.; Langella, P.; Maguin, E. The secreted L-arabinose isomerase displays anti-hyperglycemic effects in mice (2015), Microb. Cell Fact., 14, 204 .
[Zhang 2020] Zhang, G.; An, Y.; Parvez, A.; Zabed, H.M.; Yun, J.; Qi, X. Exploring a highly D-galactose specific L-arabinose isomerase from Bifidobacterium adolescentis for D-tagatose production (2020), Front. Bioeng. Biotechnol., 8, 377.